Reaction: O-(S-19-(4-hydroxyphenyl)-nonadecanoylpantetheine-4'-phosphoryl)serine residue + 3 malonyl-CoA + 2 (S)-methylmalonyl-CoA + 10 H(+) + 5 NADPH = 5 CO2 + O-(S-C37-(phenol)carboxyphthiodiolenoneylpantetheine-4'-phosphoryl)-L-serine residue + 5 NADP(+) + 5 CoA + 2 H2O
Mass and charge balanced.
Compounds:
- O-(S-19-(4-hydroxyphenyl)-nonadecanoylpantetheine-4'-phosphoryl)serine residue (MNXM1091426; chebi:133301), C39H65N3O10PS*2, charge -1, SMILES [*]N[C@@H](COP(=O)([O-])OCC(C)(C)[C@@H](O)C(=O)NCCC(=O)NCCSC(=O)CCCCCCCCCCCCCCCCCCC1=CC=C(O)C=C1)C([*])=O
- malonyl-CoA (MNXM1106093; chebi:57384), C24H33N7O19P3S, charge -5, SMILES CC(C)(COP(=O)([O-])OP(=O)([O-])OC[C@H]1O[C@@H](N2C=NC3=C2N=CN=C3N)[C@H](O)[C@@H]1OP(=O)([O-])[O-])[C@@H](O)C(=O)NCCC(=O)NCCSC(=O)CC(=O)[O-]
- (S)-methylmalonyl-CoA (MNXM1107904; chebi:57327), C25H35N7O19P3S, charge -5, SMILES C[C@@H](C(=O)[O-])C(=O)SCCNC(=O)CCNC(=O)[C@H](O)C(C)(C)COP(=O)([O-])OP(=O)([O-])OC[C@H]1O[C@@H](N2C=NC3=C2N=CN=C3N)[C@H](O)[C@@H]1OP(=O)([O-])[O-]
- H(+) (MNXM1; mnx:PROTON), H, charge 1, SMILES [H+]
- NADPH (MNXM738702; chebi:57783), C21H26N7O17P3, charge -4, SMILES NC(=O)C1=CN([C@@H]2O[C@H](COP(=O)([O-])OP(=O)([O-])OC[C@H]3O[C@@H](N4C=NC5=C4N=CN=C5N)[C@H](OP(=O)([O-])[O-])[C@@H]3O)[C@@H](O)[C@H]2O)C=CC1
- CO2 (MNXM13; chebi:16526), CO2, charge 0, SMILES O=C=O
- O-(S-C37-(phenol)carboxyphthiodiolenoneylpantetheine-4'-phosphoryl)-L-serine residue (MNXM164649; chebi:142260), C51H85N3O13PS*2, charge -1, SMILES [*]N[C@@H](COP(=O)([O-])OCC(C)(C)[C@@H](O)C(=O)NCCC(=O)NCCSC(=O)C(C)C(=O)/C(C)=C/CCC[C@@H](O)C[C@H](O)CCCCCCCCCCCCCCCCCCC1=CC=C(O)C=C1)C([*])=O
- NADP(+) (MNXM5; chebi:58349), C21H25N7O17P3, charge -3, SMILES NC(=O)C1=CC=C[N+]([C@@H]2O[C@H](COP(=O)([O-])OP(=O)([O-])OC[C@H]3O[C@@H](N4C=NC5=C4N=CN=C5N)[C@H](OP(=O)([O-])[O-])[C@@H]3O)[C@@H](O)[C@H]2O)=C1
- CoA (MNXM727276; chebi:57287), C21H32N7O16P3S, charge -4, SMILES CC(C)(COP(=O)([O-])OP(=O)([O-])OC[C@H]1O[C@@H](N2C=NC3=C2N=CN=C3N)[C@H](O)[C@@H]1OP(=O)([O-])[O-])[C@@H](O)C(=O)NCCC(=O)NCCS
- H2O (WATER; mnx:WATER), H2O, charge 0, SMILES [H]O[H]

The same reaction in each source database:
- MetaCyc: a 19-(4-hydroxyphenyl)-nonadecanoyl-[(phenol)carboxyphthiodiolenone synthase] + 3 malonyl-CoA + 2 (S)-methylmalonyl-CoA + 5 NADPH + 10 H+ => a C37-phenolcarboxyphthiodiolenone-[(phenol)carboxyphthiodiolenone synthase] + 5 CO2 + 5 coenzyme A + 5 NADP+ + 2 H2O

Names: (phenol)carboxyphthiodiolenone synthase
EC numbers: 2.3.1.292 ((phenol)carboxyphthiodiolenone synthase)
Source identifiers: MetaCyc RXN-17246
MetaNetX MNXR120775
